Lcp2 (MGI:MGI:1321402)
GO-CAM causal activity model. Organism: Mus musculus.

Annotated activities:
- Lcp2 acts causally upstream of or within cytokine production [mutant phenotype: PMID 15153494]
- Lcp2 acts causally upstream of or within mast cell activation [mutant phenotype: PMID 15153494]
- Lcp2 has protein binding; input Plcg1 [physical interaction: PMID 15599401]
- Lcp2 has protein binding [physical interaction: PMID 27609517]
Other statements:
- Lcp2 (located in cell-cell junction) [direct assay: PMID 23793062]